Btbd10: innate immunity interactions
Curated in InnateDB. Organism: Mus musculus.

- AKT3 interacts with Btbd10 (physical association). two hybrid, PMID 18160256
- Akt1 interacts with Btbd10 (physical association). pull down, fibroblast, kidney, PMID 18160256; affinity chromatography technology, PMID 18160256
- Akt2 interacts with Btbd10 (physical association). pull down, fibroblast, kidney, PMID 18160256; affinity chromatography technology, PMID 18160256
- Btbd10 interacts with Akt3 (physical association). pull down, fibroblast, kidney, PMID 18160256; affinity chromatography technology, PMID 18160256